Transport, Outer Membrane Porin in Escherichia coli APEC O1 (part 2 of 2)
Subsystem of iAPECO1_1312, a genome-scale metabolic model of Escherichia coli APEC O1. It holds 271 reactions and 6 genes.

- Alpha-D-Ribose 5-phosphate [extracellular space] <=> Alpha-D-Ribose 5-phosphate [periplasm]. Ribose 5-phosphate transport via diffusion (extracellular to periplasm), encoded by APECO1_RS01370 or APECO1_RS04760 or APECO1_RS07795 or APECO1_RS12365. MetaNetX MNXR103411.
- D-Ribose [extracellular space] <=> D-Ribose [periplasm]. Ribose transport via diffusion (extracellular to periplasm), encoded by APECO1_RS01370 or APECO1_RS04760 or APECO1_RS07795 or APECO1_RS12365. MetaNetX MNXR104036.
- L-Rhamnose [extracellular space] <=> L-Rhamnose [periplasm]. L-rhamnose transport via diffusion (extracellular to periplasm), encoded by APECO1_RS12365 or APECO1_RS01370 or APECO1_RS04760 or APECO1_RS07795. Rhea 34995, 34998; MetaNetX MNXR104042.
- Arbutin [extracellular space] => Arbutin [periplasm]. Arbutin transport via diffusion (extracellular to periplasm), encoded by APECO1_RS12365 or APECO1_RS07795 or APECO1_RS01370 or APECO1_RS04760. Rhea 35024, 35025; MetaNetX MNXR95933.
- L-Asparagine [extracellular space] <=> L-Asparagine [periplasm]. L-asparagine transport via diffusion (extracellular to periplasm), encoded by APECO1_RS01370 or APECO1_RS04760 or APECO1_RS07795 or APECO1_RS12365. MetaNetX MNXR96069.
- Arsenite [extracellular space] <=> Arsenite [periplasm]. Arsenite transport via diffusion (extracellular to periplasm), encoded by APECO1_RS01370 or APECO1_RS04760 or APECO1_RS07795 or APECO1_RS12365. MetaNetX MNXR96073.
- Minocycline [extracellular space] <=> Minocycline [periplasm]. Minocycline transport via diffusion (extracellular to periplasm), encoded by APECO1_RS07795 or APECO1_RS12365 or APECO1_RS04760 or APECO1_RS01370. Rhea 35168, 35167; MetaNetX MNXR101582.
- Formate [extracellular space] <=> Formate [periplasm]. Formate transport via diffusion (extracellular to periplasm), encoded by APECO1_RS01370 or APECO1_RS04760 or APECO1_RS07795 or APECO1_RS12365. Rhea 29681, 29680; MetaNetX MNXR99620.
- Melibiose [extracellular space] <=> Melibiose [periplasm]. Melibiose transport via diffusion (extracellular to periplasm), encoded by APECO1_RS01370 or APECO1_RS04760 or APECO1_RS07795 or APECO1_RS12365. MetaNetX MNXR138589.
- Methanol [extracellular space] <=> Methanol [periplasm]. Methanol transport via diffusion (extracellular to periplasm), encoded by APECO1_RS07795 or APECO1_RS04760 or APECO1_RS12365 or APECO1_RS01370. Rhea 34873, 34872; MetaNetX MNXR101464.
- L-Arabinose [extracellular space] <=> L-Arabinose [periplasm]. L-arabinose transport via diffusion (extracellular to periplasm), encoded by APECO1_RS01370 or APECO1_RS04760 or APECO1_RS07795 or APECO1_RS12365. MetaNetX MNXR95913.
- Fructoselysine [extracellular space] <=> Fructoselysine [periplasm]. Fructoselysine transporter via diffusion (extracellular), encoded by APECO1_RS01370 or APECO1_RS04760 or APECO1_RS07795 or APECO1_RS12365. Rhea 28457, 28455; MetaNetX MNXR99657.
- D-Sorbitol [extracellular space] <=> D-Sorbitol [periplasm]. D-sorbitol transport via diffusion (extracellular to periplasm), encoded by APECO1_RS01370 or APECO1_RS04760 or APECO1_RS07795 or APECO1_RS12365. MetaNetX MNXR104288.
- Sn-Glycero-3-phosphocholine [extracellular space] <=> Sn-Glycero-3-phosphocholine [periplasm]. Glycero-3-phosphocholine transport via diffusion (extracellular to periplasm), encoded by APECO1_RS01370 or APECO1_RS04760 or APECO1_RS07795 or APECO1_RS12365. Rhea 32912, 32911; MetaNetX MNXR99874.
- Selenate [extracellular space] <=> Selenate [periplasm]. Selenate transport via diffusion (extracellular to periplasm), encoded by APECO1_RS07795 or APECO1_RS04760 or APECO1_RS12365 or APECO1_RS01370. Rhea 34889, 34887; MetaNetX MNXR104327.
- Sn-Glycero-3-phosphoethanolamine [extracellular space] <=> Sn-Glycero-3-phosphoethanolamine [periplasm]. Glycero-3-phosphoethanolamine transport via diffusion (extracellular to periplasm), encoded by APECO1_RS04760 or APECO1_RS07795 or APECO1_RS12365 or APECO1_RS01370. MetaNetX MNXR99884.
- L-Aspartate [extracellular space] <=> L-Aspartate [periplasm]. L-aspartate transport via diffusion (extracellular to periplasm), encoded by APECO1_RS01370 or APECO1_RS04760 or APECO1_RS07795 or APECO1_RS12365. MetaNetX MNXR96107.
- Glycerophosphoglycerol [extracellular space] <=> Glycerophosphoglycerol [periplasm]. Glycerophoglycerol transport via diffusion (extracellular to periplasm), encoded by APECO1_RS01370 or APECO1_RS04760 or APECO1_RS07795 or APECO1_RS12365. MetaNetX MNXR99886.
- Sn-Glycero-3-phospho-1-inositol [extracellular space] <=> Sn-Glycero-3-phospho-1-inositol [periplasm]. Glycero-3-phospho-1-inositol transport via diffusion (extracellular to periplasm), encoded by APECO1_RS01370 or APECO1_RS04760 or APECO1_RS07795 or APECO1_RS12365. Rhea 32918, 32917; MetaNetX MNXR99888.
- Glycerophosphoserine [extracellular space] <=> Glycerophosphoserine [periplasm]. Glycerophosphserine transport via diffusion (extracellular to periplasm), encoded by APECO1_RS01370 or APECO1_RS04760 or APECO1_RS07795 or APECO1_RS12365. MetaNetX MNXR99893.
- S-Methyl-L-methionine [extracellular space] <=> S-Methyl-L-methionine [periplasm]. S-methyl-L-methionine transport via diffusion (extracellular to periplasm), encoded by APECO1_RS01370 or APECO1_RS04760 or APECO1_RS07795 or APECO1_RS12365. MetaNetX MNXR101659.
- D-Fructuronate [extracellular space] <=> D-Fructuronate [periplasm]. D-fructuronate transport via diffusion (extracellular), encoded by APECO1_RS01370 or APECO1_RS04760 or APECO1_RS07795 or APECO1_RS12365. MetaNetX MNXR99659.
- D-Methionine [extracellular space] <=> D-Methionine [periplasm]. D-methionine transport via diffusion (extracellular to periplasm), encoded by APECO1_RS01370 or APECO1_RS04760 or APECO1_RS07795 or APECO1_RS12365. Rhea 34913, 34912; MetaNetX MNXR101473.
- D-Galactonate [extracellular space] <=> D-Galactonate [periplasm]. D-galactonate transport via diffusion (extracellular to periplasm), encoded by APECO1_RS01370 or APECO1_RS04760 or APECO1_RS07795 or APECO1_RS12365. MetaNetX MNXR99961.
- Butyrate (n-C4:0) [extracellular space] <=> Butyrate (n-C4:0) [periplasm]. Butyrate transport via diffusion (extracellular to periplasm), encoded by APECO1_RS01370 or APECO1_RS04760 or APECO1_RS07795 or APECO1_RS12365. MetaNetX MNXR96352.
- D-Galactarate [extracellular space] <=> D-Galactarate [periplasm]. D-galactarte transport via diffusion (extracellular to periplasm), encoded by APECO1_RS01370 or APECO1_RS04760 or APECO1_RS07795 or APECO1_RS12365. Rhea 28478, 28480; MetaNetX MNXR99963.
- L-Serine [extracellular space] <=> L-Serine [periplasm]. L-serine transport via diffusion (extracellular to periplasm), encoded by APECO1_RS01370 or APECO1_RS04760 or APECO1_RS07795 or APECO1_RS12365. Rhea 35033, 35034; MetaNetX MNXR104354.
- Beta-Alanine [extracellular space] <=> Beta-Alanine [periplasm]. Beta-alanine transport via diffusion (extracellular to periplasm), encoded by APECO1_RS01370 or APECO1_RS04760 or APECO1_RS07795 or APECO1_RS12365. MetaNetX MNXR95682.
- Selenite [extracellular space] <=> Selenite [periplasm]. Selenite transport via diffusion (extracellular to periplasm), encoded by APECO1_RS07795 or APECO1_RS04760 or APECO1_RS12365 or APECO1_RS01370. Rhea 34894, 34891; MetaNetX MNXR104325.
- Sulfur dioxide [extracellular space] <=> Sulfur dioxide [periplasm]. SO2 transport via diffusion (extracellular to periplasm), encoded by APECO1_RS01370 or APECO1_RS04760 or APECO1_RS07795 or APECO1_RS12365. MetaNetX MNXR104456.
- Sulfite [extracellular space] <=> Sulfite [periplasm]. Sulfite transport via diffusion (extracellular to periplasm), encoded by APECO1_RS01370 or APECO1_RS04760 or APECO1_RS07795 or APECO1_RS12365. MetaNetX MNXR104460.
- Calcium [extracellular space] <=> Calcium [periplasm]. Calcium (Ca+2) transport via diffusion (extracellular to periplasm) (EC 3.6.3.8), encoded by APECO1_RS01370 or APECO1_RS04760 or APECO1_RS07795 or APECO1_RS12365. Rhea 29671, 29674; MetaNetX MNXR96436.
- D-Mannitol [extracellular space] <=> D-Mannitol [periplasm]. Mannitol transport via diffusion (extracellular to periplasm), encoded by APECO1_RS01370 or APECO1_RS04760 or APECO1_RS07795 or APECO1_RS12365. MetaNetX MNXR101678.
- D-Glucose 6-phosphate [extracellular space] <=> D-Glucose 6-phosphate [periplasm]. Glucose 6-phosphate transport via diffusion (extracellular to periplasm), encoded by APECO1_RS01370 or APECO1_RS04760 or APECO1_RS07795 or APECO1_RS12365. MetaNetX MNXR99915.
- Alpha-D-Galactose 1-phosphate [extracellular space] <=> Alpha-D-Galactose 1-phosphate [periplasm]. D-galactose 1-phosphate transport via diffusion (extracellular to periplasm), encoded by APECO1_RS01370 or APECO1_RS04760 or APECO1_RS07795 or APECO1_RS12365. MetaNetX MNXR99923.
- Beta D-Galactose [extracellular space] <=> Beta D-Galactose [periplasm]. Beta D-galactose transport via diffusion (extracellular to periplasm), encoded by APECO1_RS01370 or APECO1_RS04760 or APECO1_RS07795 or APECO1_RS12365. MetaNetX MNXR99953.
- Manganese [extracellular space] <=> Manganese [periplasm]. Manganese (Mn+2) transport via diffusion (extracellular to periplasm), encoded by APECO1_RS01370 or APECO1_RS04760 or APECO1_RS07795 or APECO1_RS12365. Rhea 28702, 28699; MetaNetX MNXR101670.
- Biotin [extracellular space] <=> Biotin [periplasm]. Biotin transport via diffusion (extracellular to periplasm), encoded by APECO1_RS12365 or APECO1_RS07795 or APECO1_RS01370 or APECO1_RS04760. Rhea 28459, 28461; MetaNetX MNXR96333.
- Shikimate [extracellular space] <=> Shikimate [periplasm]. Shikimate transport via diffusion (extracellular to periplasm), encoded by APECO1_RS01370 or APECO1_RS04760 or APECO1_RS07795 or APECO1_RS12365. MetaNetX MNXR104394.
- L-Galactonate [extracellular space] <=> L-Galactonate [periplasm]. L-galactonate transport via diffusion (extracellular to periplasm), encoded by APECO1_RS12365 or APECO1_RS07795 or APECO1_RS04760 or APECO1_RS01370. MetaNetX MNXR99959.
- Molybdate [extracellular space] <=> Molybdate [periplasm]. Molybdate transport via diffusion (extracellular to periplasm), encoded by APECO1_RS01370 or APECO1_RS04760 or APECO1_RS07795 or APECO1_RS12365. Rhea 34909, 34907; MetaNetX MNXR101690.
- Butanesulfonate [extracellular space] <=> Butanesulfonate [periplasm]. Butanesulfonate transport via diffusion (extracellular to periplasm), encoded by APECO1_RS01370 or APECO1_RS04760 or APECO1_RS07795 or APECO1_RS12365. MetaNetX MNXR96351.
- Galactitol [extracellular space] <=> Galactitol [periplasm]. Galactitol transport via diffusion (extracellular to periplasm), encoded by APECO1_RS01370 or APECO1_RS04760 or APECO1_RS07795 or APECO1_RS12365. Rhea 33146, 33144; MetaNetX MNXR100019.
- D-Galacturonate [extracellular space] <=> D-Galacturonate [periplasm]. D-galacturonate transport via diffusion (extracellular to periplasm), encoded by APECO1_RS01370 or APECO1_RS04760 or APECO1_RS07795 or APECO1_RS12365. MetaNetX MNXR100021.
- Sulfate [extracellular space] <=> Sulfate [periplasm]. Sulfate transport via diffusion (extracellular to periplasm), encoded by APECO1_RS01370 or APECO1_RS04760 or APECO1_RS07795 or APECO1_RS12365. Rhea 34983, 34984; MetaNetX MNXR104469.
- Methanesulfonate [extracellular space] <=> Methanesulfonate [periplasm]. Methanesulfonate transport via diffusion (extracellular to periplasm), encoded by APECO1_RS01370 or APECO1_RS04760 or APECO1_RS07795 or APECO1_RS12365. MetaNetX MNXR101742.
- Spermidine [extracellular space] <=> Spermidine [periplasm]. Spermidine transport via diffusion (extracellular to periplasm), encoded by APECO1_RS01370 or APECO1_RS04760 or APECO1_RS07795 or APECO1_RS12365. Rhea 35040, 35039; MetaNetX MNXR104495.
- D-Galactose [extracellular space] <=> D-Galactose [periplasm]. D-galactose transport via diffusion (extracellular to periplasm), encoded by APECO1_RS01370 or APECO1_RS04760 or APECO1_RS07795 or APECO1_RS12365. Rhea 34918, 34917; MetaNetX MNXR100025.
- D-Glucosamine 6-phosphate [extracellular space] <=> D-Glucosamine 6-phosphate [periplasm]. D-glucosamine 6-phosphate transport via diffusion (extracellular to periplasm), encoded by APECO1_RS01370 or APECO1_RS04760 or APECO1_RS07795 or APECO1_RS12365. MetaNetX MNXR100031.
- D-Glucosamine [extracellular space] <=> D-Glucosamine [periplasm]. D-glucosamine transport via diffusion (extracellular to periplasm), encoded by APECO1_RS01370 or APECO1_RS04760 or APECO1_RS07795 or APECO1_RS12365. MetaNetX MNXR100035.
- Nitrous oxide [extracellular space] <=> Nitrous oxide [periplasm]. Nitrious oxide transport via diffusion (extracellular to periplasm), encoded by APECO1_RS01370 or APECO1_RS04760 or APECO1_RS07795 or APECO1_RS12365. MetaNetX MNXR101797.
- Gamma-butyrobetaine [extracellular space] <=> Gamma-butyrobetaine [periplasm]. Gamma-butyrobetaine transport via diffusion (extracellular to periplasm), encoded by APECO1_RS01370 or APECO1_RS04760 or APECO1_RS07795 or APECO1_RS12365. Rhea 32838, 32837; MetaNetX MNXR100053.
- Ammonium [extracellular space] <=> Ammonium [periplasm]. Ammonia transport via diffusion (extracellular to periplasm), encoded by APECO1_RS01370 or APECO1_RS04760 or APECO1_RS07795 or APECO1_RS12365. Rhea 28749, 28748; MetaNetX MNXR101950.
- D-Glucose [extracellular space] <=> D-Glucose [periplasm]. Glucose transport via diffusion (extracellular to periplasm), encoded by APECO1_RS01370 or APECO1_RS04760 or APECO1_RS07795 or APECO1_RS12365. MetaNetX MNXR100188.
- Citrate [extracellular space] <=> Citrate [periplasm]. Citrate transport via diffusion (extracellular to periplasm), encoded by APECO1_RS01370 or APECO1_RS04760 or APECO1_RS07795 or APECO1_RS12365. Rhea 33184, 33186; MetaNetX MNXR96756.
- Nicotinate [extracellular space] <=> Nicotinate [periplasm]. Nicotinic acid transport via diffusion (extracellular to periplasm), encoded by APECO1_RS01370 or APECO1_RS04760 or APECO1_RS07795 or APECO1_RS12365. MetaNetX MNXR101808.
- Cadmium [extracellular space] <=> Cadmium [periplasm]. Cadmium (Cd+2) transport via diffusion (extracellular to periplasm), encoded by APECO1_RS01370 or APECO1_RS04760 or APECO1_RS07795 or APECO1_RS12365. Rhea 28709, 28708; MetaNetX MNXR96499.
- Succinate [extracellular space] <=> Succinate [periplasm]. Succinate transport via diffusion (extracellular to periplasm), encoded by APECO1_RS01370 or APECO1_RS04760 or APECO1_RS07795 or APECO1_RS12365. MetaNetX MNXR104619.
- Sucrose [extracellular space] <=> Sucrose [periplasm]. Sucrose transport transport via diffusion (extracellular to periplasm), encoded by APECO1_RS01370 or APECO1_RS04760 or APECO1_RS07795 or APECO1_RS12365. MetaNetX MNXR104641.
- GDP [extracellular space] <=> GDP [periplasm]. GDP transport via diffusion (extracellular to periplasm), encoded by APECO1_RS07795 or APECO1_RS12365 or APECO1_RS04760 or APECO1_RS01370. MetaNetX MNXR100096.
- Nickel [extracellular space] <=> Nickel [periplasm]. Nickel transport via diffusion (extracellular to periplasm), encoded by APECO1_RS01370 or APECO1_RS04760 or APECO1_RS07795 or APECO1_RS12365. Rhea 29833, 29831; MetaNetX MNXR101958.
- L-Glutamine [extracellular space] <=> L-Glutamine [periplasm]. L-glutamine transport via diffusion (extracellular to periplasm), encoded by APECO1_RS01370 or APECO1_RS04760 or APECO1_RS07795 or APECO1_RS12365. MetaNetX MNXR100259.
- Thymidine [extracellular space] <=> Thymidine [periplasm]. Thymidine transport via diffusion (extracellular to periplasm), encoded by APECO1_RS01370 or APECO1_RS04760 or APECO1_RS07795 or APECO1_RS12365. MetaNetX MNXR104821.
- Thiamin [extracellular space] <=> Thiamin [periplasm]. Thiamine transport via diffusion (extracellular to periplasm), encoded by APECO1_RS01370 or APECO1_RS04760 or APECO1_RS07795 or APECO1_RS12365. MetaNetX MNXR131128.
- NMN [extracellular space] <=> NMN [periplasm]. NMN transport via diffusion (extracellular to periplasm), encoded by APECO1_RS01370 or APECO1_RS04760 or APECO1_RS07795 or APECO1_RS12365. Rhea 28485, 28483; MetaNetX MNXR101972.
- L-Threonine O-3-phosphate [extracellular space] <=> L-Threonine O-3-phosphate [periplasm]. Phospho-L-threonine transport via diffusion (extracellular to periplasm), encoded by APECO1_RS01370 or APECO1_RS04760 or APECO1_RS07795 or APECO1_RS12365. MetaNetX MNXR104845.
- Sulfoacetate [extracellular space] <=> Sulfoacetate [periplasm]. Sulfoaceate transport via diffusion (extracellular to periplasm), encoded by APECO1_RS07795 or APECO1_RS12365 or APECO1_RS01370 or APECO1_RS04760. MetaNetX MNXR104646.
- D-Gluconate [extracellular space] <=> D-Gluconate [periplasm]. D-gluconate transport via diffusion (extracellular to periplasm), encoded by APECO1_RS01370 or APECO1_RS04760 or APECO1_RS07795 or APECO1_RS12365. MetaNetX MNXR100210.
- Chloride [extracellular space] <=> Chloride [periplasm]. Chloride (Cl-1) transport via diffusion (extracellular to periplasm), encoded by APECO1_RS01370 or APECO1_RS04760 or APECO1_RS07795 or APECO1_RS12365. Rhea 29823, 29824; MetaNetX MNXR96797.
- Nitrite [extracellular space] <=> Nitrite [periplasm]. Nitrite transport via diffusion (extracellular to periplasm), encoded by APECO1_RS01370 or APECO1_RS04760 or APECO1_RS07795 or APECO1_RS12365. Rhea 28983, 28986; MetaNetX MNXR101912.
- CMP [extracellular space] <=> CMP [periplasm]. CMP transport via diffusion (extracellular to periplasm), encoded by APECO1_RS01370 or APECO1_RS04760 or APECO1_RS07795 or APECO1_RS12365. MetaNetX MNXR96806.
- Chloramphenicol [extracellular space] <=> Chloramphenicol [periplasm]. Chloramphenicol transport via diffusion (extracellular to periplasm), encoded by APECO1_RS07795 or APECO1_RS12365 or APECO1_RS04760 or APECO1_RS01370. Rhea 35288, 35290; MetaNetX MNXR96808.
- CO2 [extracellular space] <=> CO2 [periplasm]. CO2 transport via diffusion (extracellular to periplasm), encoded by APECO1_RS01370 or APECO1_RS04760 or APECO1_RS07795 or APECO1_RS12365. MetaNetX MNXR96810.
- L-Glutamate [extracellular space] <=> L-Glutamate [periplasm]. L-glutamate transport via diffusion (extracellular to periplasm), encoded by APECO1_RS01370 or APECO1_RS04760 or APECO1_RS07795 or APECO1_RS12365. MetaNetX MNXR100301.
- D-Glyceraldehyde [extracellular space] <=> D-Glyceraldehyde [periplasm]. Glyceraldehyde transport via diffusion (extracellular to periplasm), encoded by APECO1_RS01370 or APECO1_RS04760 or APECO1_RS07795 or APECO1_RS12365. MetaNetX MNXR100311.
- D-tartrate [extracellular space] <=> D-tartrate [periplasm]. D-tartrate transport via diffusion (extracellular to periplasm), encoded by APECO1_RS07795 or APECO1_RS12365 or APECO1_RS01370 or APECO1_RS04760. Rhea 35199, 35200; MetaNetX MNXR104722.
- L-tartrate [extracellular space] <=> L-tartrate [periplasm]. Tartrate transport via diffusion (extracellular to periplasm), encoded by APECO1_RS01370 or APECO1_RS04760 or APECO1_RS07795 or APECO1_RS12365. MetaNetX MNXR104724.
- Cys Gly [extracellular space] <=> Cys Gly [periplasm]. L-Cysteinylglycine transport via diffusion (extracellular to periplasm), encoded by APECO1_RS01370 or APECO1_RS04760 or APECO1_RS07795 or APECO1_RS12365. MetaNetX MNXR96658.
- Sodium [extracellular space] <=> Sodium [periplasm]. Sodium transport via diffusion (extracellular to periplasm), encoded by APECO1_RS01370 or APECO1_RS04760 or APECO1_RS07795 or APECO1_RS12365. Rhea 34963, 34966; MetaNetX MNXR101804.
- Choline [extracellular space] <=> Choline [periplasm]. Choline transport via diffusion (extracellular to periplasm), encoded by APECO1_RS01370 or APECO1_RS04760 or APECO1_RS07795 or APECO1_RS12365. Rhea 32753, 32754; MetaNetX MNXR96693.
- D-Glucarate [extracellular space] <=> D-Glucarate [periplasm]. D-glucarate transport via diffusion (extracellular to periplasm), encoded by APECO1_RS01370 or APECO1_RS04760 or APECO1_RS07795 or APECO1_RS12365. Rhea 28477, 28476; MetaNetX MNXR100222.
- Taurine [extracellular space] <=> Taurine [periplasm]. Taurine transport via diffusion (extracellular to periplasm), encoded by APECO1_RS01370 or APECO1_RS04760 or APECO1_RS07795 or APECO1_RS12365. MetaNetX MNXR104733.
- D-Glucuronate 1-phosphate [extracellular space] <=> D-Glucuronate 1-phosphate [periplasm]. D-glucuronate 1-phosphate transport via diffusion (extracellular to periplasm), encoded by APECO1_RS01370 or APECO1_RS04760 or APECO1_RS07795 or APECO1_RS12365. MetaNetX MNXR100231.
- Thiocyanate [extracellular space] <=> Thiocyanate [periplasm]. Thiocyanate transport via diffusion (extracellular to periplasm), encoded by APECO1_RS01370 or APECO1_RS04760 or APECO1_RS07795 or APECO1_RS12365. MetaNetX MNXR104749.
- Nitrate [extracellular space] <=> Nitrate [periplasm]. Nitrate transport via diffusion (extracellular to periplasm), encoded by APECO1_RS07795 or APECO1_RS01370 or APECO1_RS04760 or APECO1_RS12365. Rhea 34924, 34926; MetaNetX MNXR101992.
- Co2+ [extracellular space] <=> Co2+ [periplasm]. Cobalt (Co+2) transport via diffusion (extracellular to periplasm), encoded by APECO1_RS01370 or APECO1_RS04760 or APECO1_RS07795 or APECO1_RS12365. Rhea 28579, 28580; MetaNetX MNXR96821.
- L-Threonine [extracellular space] <=> L-Threonine [periplasm]. L-threonine transport via diffusion (extracellular to periplasm), encoded by APECO1_RS01370 or APECO1_RS04760 or APECO1_RS07795 or APECO1_RS12365. Rhea 35022, 35020; MetaNetX MNXR104852.
- Nitric oxide [extracellular space] <=> Nitric oxide [periplasm]. Nitric oxide transport via diffusion (extracellular to periplasm), encoded by APECO1_RS01370 or APECO1_RS04760 or APECO1_RS07795 or APECO1_RS12365. MetaNetX MNXR101998.
- Glycine betaine [extracellular space] <=> Glycine betaine [periplasm]. Glycine betaine transport via diffusion (extracellular to periplasm), encoded by APECO1_RS01370 or APECO1_RS04760 or APECO1_RS07795 or APECO1_RS12365. Rhea 28945, 28944; MetaNetX MNXR100317.
- Thymine [extracellular space] <=> Thymine [periplasm]. Thymine transport via diffusion (extracellular to periplasm), encoded by APECO1_RS04760 or APECO1_RS07795 or APECO1_RS12365 or APECO1_RS01370. MetaNetX MNXR104853.
- Glycerol 2-phosphate [extracellular space] <=> Glycerol 2-phosphate [periplasm]. Glycerol-2-phosphate transport via diffusion (extracellular to periplasm), encoded by APECO1_RS12365 or APECO1_RS01370 or APECO1_RS04760 or APECO1_RS07795. MetaNetX MNXR100319.
- Trimethylamine N-oxide [extracellular space] <=> Trimethylamine N-oxide [periplasm]. Trimethylamine N-oxide transport via diffusion (extracellular to periplasm), encoded by APECO1_RS01370 or APECO1_RS04760 or APECO1_RS07795 or APECO1_RS12365. MetaNetX MNXR104882.
- D-Glucuronate [extracellular space] <=> D-Glucuronate [periplasm]. D-glucuronat transport via diffusion (extracellular to periplasm), encoded by APECO1_RS01370 or APECO1_RS04760 or APECO1_RS07795 or APECO1_RS12365. MetaNetX MNXR100235.
- N,N'-diacetylchitobiose [extracellular space] <=> N,N'-diacetylchitobiose [periplasm]. Chitobiose transport via diffusion (extracellular to periplasm), encoded by APECO1_RS12365 or APECO1_RS04760 or APECO1_RS07795 or APECO1_RS01370. MetaNetX MNXR138171.
- Trimethylamine [extracellular space] <=> Trimethylamine [periplasm]. Trimethylamine transport via diffusion (extracellular to periplasm), encoded by APECO1_RS01370 or APECO1_RS04760 or APECO1_RS07795 or APECO1_RS12365. MetaNetX MNXR104884.
- Glycerol 3-phosphate [extracellular space] <=> Glycerol 3-phosphate [periplasm]. Glycerol-3-phosphate transport via diffusion (extracellular to periplasm), encoded by APECO1_RS01370 or APECO1_RS04760 or APECO1_RS07795 or APECO1_RS12365. Rhea 34969, 34967; MetaNetX MNXR100308.
- (R)-Glycerate [extracellular space] <=> (R)-Glycerate [periplasm]. D-glycerate transport via diffusion (extracellular to periplasm), encoded by APECO1_RS01370 or APECO1_RS04760 or APECO1_RS07795 or APECO1_RS12365. MetaNetX MNXR100323.
- (R)-Propane-1,2-diol [extracellular space] <=> (R)-Propane-1,2-diol [periplasm]. (R)-Propane-1,2-diol transport via diffusion (extracellular to periplasm), encoded by APECO1_RS01370 or APECO1_RS04760 or APECO1_RS07795 or APECO1_RS12365. MetaNetX MNXR94683.
- (S)-Propane-1,2-diol [extracellular space] <=> (S)-Propane-1,2-diol [periplasm]. (S)-Propane-1,2-diol transport via diffusion (extracellular to periplasm), encoded by APECO1_RS01370 or APECO1_RS04760 or APECO1_RS07795 or APECO1_RS12365. MetaNetX MNXR94684.
- Glycolate [extracellular space] <=> Glycolate [periplasm]. Glycolate transport via diffusion (extracellular to periplasm), encoded by APECO1_RS01370 or APECO1_RS04760 or APECO1_RS07795 or APECO1_RS12365. Rhea 29448, 29450; MetaNetX MNXR100333.
- Trehalose [extracellular space] <=> Trehalose [periplasm]. Trehalose transport via diffusion (extracellular to periplasm), encoded by APECO1_RS01370 or APECO1_RS04760 or APECO1_RS07795 or APECO1_RS12365. Rhea 17631, 17632; MetaNetX MNXR104933.
- 2',3'-Cyclic AMP [extracellular space] <=> 2',3'-Cyclic AMP [periplasm]. 23cAMP transport via diffusion (extracellular to periplasm), encoded by APECO1_RS01370 or APECO1_RS04760 or APECO1_RS07795 or APECO1_RS12365. MetaNetX MNXR94718.
- 2',3'-Cyclic CMP [extracellular space] <=> 2',3'-Cyclic CMP [periplasm]. 23cCMP transport via diffusion (extracellular to periplasm), encoded by APECO1_RS01370 or APECO1_RS04760 or APECO1_RS07795 or APECO1_RS12365. MetaNetX MNXR94720.
- D-Carnitine [extracellular space] <=> D-Carnitine [periplasm]. D-carnitine transport via diffusion (extracellular to periplasm), encoded by APECO1_RS07795 or APECO1_RS12365 or APECO1_RS04760 or APECO1_RS01370. Rhea 35067, 35068; MetaNetX MNXR96904.
- 2,3-diaminopropionate [extracellular space] <=> 2,3-diaminopropionate [periplasm]. 2,3-diaminopropionate transport via diffusion, encoded by APECO1_RS01370 or APECO1_RS04760 or APECO1_RS07795 or APECO1_RS12365. MetaNetX MNXR94728.
- Glycerol [extracellular space] <=> Glycerol [periplasm]. Glycerol transport via diffusion (extracellular to periplasm), encoded by APECO1_RS01370 or APECO1_RS04760 or APECO1_RS07795 or APECO1_RS12365. Rhea 29676, 29678; MetaNetX MNXR100343.
- L-Tryptophan [extracellular space] <=> L-Tryptophan [periplasm]. L-tryptophan transport via diffusion (extracellular to periplasm), encoded by APECO1_RS01370 or APECO1_RS04760 or APECO1_RS07795 or APECO1_RS12365. MetaNetX MNXR104949.
- L-Carnitine [extracellular space] <=> L-Carnitine [periplasm]. L-carnitine transport via diffusion (extracellular to periplasm), encoded by APECO1_RS01370 or APECO1_RS04760 or APECO1_RS07795 or APECO1_RS12365. Rhea 34962, 34960; MetaNetX MNXR96906.
- Glycine [extracellular space] <=> Glycine [periplasm]. Glycine transport via diffusion (extracellular to periplasm), encoded by APECO1_RS01370 or APECO1_RS04760 or APECO1_RS07795 or APECO1_RS12365. MetaNetX MNXR100371.
- Meso-2,6-Diaminoheptanedioate [extracellular space] <=> Meso-2,6-Diaminoheptanedioate [periplasm]. Meso-2,6-Diaminoheptanedioate transport via diffusion (extracellular to periplasm), encoded by APECO1_RS01370 or APECO1_RS04760 or APECO1_RS07795 or APECO1_RS12365. MetaNetX MNXR94741.
- Thiosulfate [extracellular space] <=> Thiosulfate [periplasm]. Thiosulfate transport via diffusion (extracellular to periplasm), encoded by APECO1_RS01370 or APECO1_RS04760 or APECO1_RS07795 or APECO1_RS12365. Rhea 32808, 32810; MetaNetX MNXR104966.
- Cytosine [extracellular space] <=> Cytosine [periplasm]. Cytosine transport via diffusion (extracellular to periplasm), encoded by APECO1_RS01370 or APECO1_RS04760 or APECO1_RS07795 or APECO1_RS12365. MetaNetX MNXR96928.
- Tetracycline [extracellular space] <=> Tetracycline [periplasm]. Tetracycline transport via diffusion (extracellular to periplasm), encoded by APECO1_RS07795 or APECO1_RS12365 or APECO1_RS04760 or APECO1_RS01370. Rhea 35242, 35240; MetaNetX MNXR104976.
- Tungstate [extracellular space] <=> Tungstate [periplasm]. Tungstate transport via diffusion (extracellular to periplasm), encoded by APECO1_RS12365 or APECO1_RS07795 or APECO1_RS01370 or APECO1_RS04760. Rhea 32842, 32841; MetaNetX MNXR104979.
- 2',3'-Cyclic GMP [extracellular space] <=> 2',3'-Cyclic GMP [periplasm]. 23cGMP transport via diffusion (extracellular to periplasm), encoded by APECO1_RS01370 or APECO1_RS04760 or APECO1_RS07795 or APECO1_RS12365. MetaNetX MNXR94721.
- 2',3'-Cyclic UMP [extracellular space] <=> 2',3'-Cyclic UMP [periplasm]. 23cUMP transport via diffusion (extracellular to periplasm), encoded by APECO1_RS01370 or APECO1_RS04760 or APECO1_RS07795 or APECO1_RS12365. MetaNetX MNXR94726.
- GMP [extracellular space] <=> GMP [periplasm]. GMP transport via diffusion (extracellular to periplasm), encoded by APECO1_RS07795 or APECO1_RS12365 or APECO1_RS01370 or APECO1_RS04760. MetaNetX MNXR100386.
- Tyramine [extracellular space] <=> Tyramine [periplasm]. Tyramine transport via diffusion (extracellular to periplasm), encoded by APECO1_RS01370 or APECO1_RS04760 or APECO1_RS07795 or APECO1_RS12365. MetaNetX MNXR104985.
- Phosphotyrosine [extracellular space] <=> Phosphotyrosine [periplasm]. Phopho-L-tyrosine transport via diffusion (extracellular to periplasm), encoded by APECO1_RS12365 or APECO1_RS01370 or APECO1_RS04760 or APECO1_RS07795. MetaNetX MNXR104999.
- Copper [extracellular space] <=> Copper [periplasm]. Copper (Cu+2) transport via diffusion (extracellular to periplasm), encoded by APECO1_RS12365 or APECO1_RS01370 or APECO1_RS04760 or APECO1_RS07795. Rhea 28705, 28706; MetaNetX MNXR96951.
- L-Tyrosine [extracellular space] <=> L-Tyrosine [periplasm]. L-tyrosine transport via diffusion (extracellular to periplasm), encoded by APECO1_RS01370 or APECO1_RS04760 or APECO1_RS07795 or APECO1_RS12365. MetaNetX MNXR105002.
- Cu+ [extracellular space] <=> Cu+ [periplasm]. Copper (Cu+1) transport via diffusion (extracellular to periplasm), encoded by APECO1_RS01370 or APECO1_RS04760 or APECO1_RS07795 or APECO1_RS12365. MetaNetX MNXR96954.
- Hydrogen cyanide [extracellular space] <=> Hydrogen cyanide [periplasm]. Cyanide transport via diffusion (extracellular to periplasm), encoded by APECO1_RS01370 or APECO1_RS04760 or APECO1_RS07795 or APECO1_RS12365. MetaNetX MNXR96957.
- Cyanate [extracellular space] <=> Cyanate [periplasm]. Cyanate transport via diffusion (extracellular to periplasm), encoded by APECO1_RS01370 or APECO1_RS04760 or APECO1_RS07795 or APECO1_RS12365. MetaNetX MNXR96963.
- Superoxide anion [extracellular space] <=> Superoxide anion [periplasm]. Superoxide anion transport via diffusion (extracellular to periplasm), encoded by APECO1_RS07795 or APECO1_RS12365 or APECO1_RS01370 or APECO1_RS04760. MetaNetX MNXR102089.
- O2 [extracellular space] <=> O2 [periplasm]. Oxygen transport via diffusion (extracellular to periplasm), encoded by APECO1_RS01370 or APECO1_RS04760 or APECO1_RS07795 or APECO1_RS12365. MetaNetX MNXR102090.
- UDP-N-acetyl-D-glucosamine [extracellular space] <=> UDP-N-acetyl-D-glucosamine [periplasm]. UDP-N-acetyl-D-glucosamine transport via diffusion (extracellular to periplasm), encoded by APECO1_RS01370 or APECO1_RS04760 or APECO1_RS07795 or APECO1_RS12365. MetaNetX MNXR105021.
- D-Cysteine [extracellular space] <=> D-Cysteine [periplasm]. D-cysteine transport via diffusion (extracellular to periplasm), encoded by APECO1_RS01370 or APECO1_RS04760 or APECO1_RS07795 or APECO1_RS12365. MetaNetX MNXR96997.
- Guanosine [extracellular space] <=> Guanosine [periplasm]. Guanosine transport via diffusion (extracellular to periplasm), encoded by APECO1_RS01370 or APECO1_RS04760 or APECO1_RS07795 or APECO1_RS12365. MetaNetX MNXR100433.
- Oxidized glutathione [extracellular space] <=> Oxidized glutathione [periplasm]. Glutathione (ox) transport via diffusion (extracellular to periplasm), encoded by APECO1_RS01370 or APECO1_RS04760 or APECO1_RS07795 or APECO1_RS12365. MetaNetX MNXR100443.
- Octanoate (n-C8:0) [extracellular space] <=> Octanoate (n-C8:0) [periplasm]. Octanoate transport via diffusion (extracellular to periplasm), encoded by APECO1_RS01370 or APECO1_RS04760 or APECO1_RS07795 or APECO1_RS12365. Rhea 29761, 29762; MetaNetX MNXR99126.
- L-Cysteine [extracellular space] <=> L-Cysteine [periplasm]. L-cysteine transport via diffusion (extracellular to periplasm), encoded by APECO1_RS01370 or APECO1_RS04760 or APECO1_RS07795 or APECO1_RS12365. Rhea 29655, 29656; MetaNetX MNXR97029.
- UDP-N-acetyl-D-galactosamine [extracellular space] <=> UDP-N-acetyl-D-galactosamine [periplasm]. UDP-N-acetyl-D-galactosamine transport via diffusion (extracellular to periplasm), encoded by APECO1_RS01370 or APECO1_RS04760 or APECO1_RS07795 or APECO1_RS12365. MetaNetX MNXR105046.
- Reduced glutathione [extracellular space] <=> Reduced glutathione [periplasm]. Glutathione transport via diffusion (extracellular to periplasm), encoded by APECO1_RS01370 or APECO1_RS04760 or APECO1_RS07795 or APECO1_RS12365. MetaNetX MNXR100449.
- UDPgalactose [extracellular space] <=> UDPgalactose [periplasm]. UDPgalactose transport via diffusion (extracellular to periplasm), encoded by APECO1_RS01370 or APECO1_RS04760 or APECO1_RS07795 or APECO1_RS12365. MetaNetX MNXR105061.